MNXR165432: diacylglycerol O-acyltransferase

Reaction: a 1,2-diacyl-sn-glycerol + an acyl-CoA = CoA + a triacyl-sn-glycerol
Not balanced or not checked.
Compounds:
- a 1,2-diacyl-sn-glycerol (MNXM1108364; chebi:17815), C5H6O5*2, charge 0, SMILES [*]C(=O)OC[C@H](CO)OC([*])=O
- an acyl-CoA (MNXM729257; chebi:58342), C22H31N7O17P3S*, charge -4, SMILES [*]C(=O)SCCNC(=O)CCNC(=O)[C@H](O)C(C)(C)COP(=O)([O-])OP(=O)([O-])OC[C@H]1O[C@@H](N2C=NC3=C2N=CN=C3N)[C@H](O)[C@@H]1OP(=O)([O-])[O-]
- CoA (MNXM727276; chebi:57287), C21H32N7O16P3S, charge -4, SMILES CC(C)(COP(=O)([O-])OP(=O)([O-])OC[C@H]1O[C@@H](N2C=NC3=C2N=CN=C3N)[C@H](O)[C@@H]1OP(=O)([O-])[O-])[C@@H](O)C(=O)NCCC(=O)NCCS
- a triacyl-sn-glycerol (MNXM732993; chebi:64615), C6H5O6*3, charge 0, SMILES [*]C(=O)OCC(COC([*])=O)OC([*])=O
EC numbers: 2.3.1.20 (diacylglycerol O-acyltransferase)

The same reaction in each source database:
- Rhea 10868: an acyl-CoA + a 1,2-diacyl-sn-glycerol = a triacyl-sn-glycerol + CoA
